Rsl24d1: innate immunity interactions
Curated in InnateDB. Organism: Mus musculus.

Complex of 291 interactors (physical association; G3bp1 rna, Mug1 rna, Sepsecs rna, Kif24 rna, Rtn3 rna, Tmem210 rna, Bpifb5 rna, Bcas1 rna, Mamld1 rna, 4933411K16Rik rna, Mfge8 rna, Tead3 rna, Cope rna, P4htm rna, Dnttip1 rna, Rab11fip2 rna, Dnajc10 rna, Src rna, Fbxo28 rna, Fstl4 rna, Mrpl15 rna, Zc3h10 rna, Mob3b rna, Mt4 rna, Bdkrb1 rna, Hmox1 rna, 6030452D12Rik rna, Ubr3 rna, Ikbke rna, Ctnna1 rna, Dcaf7 rna, Kndc1 rna, Camk1g rna, Dcaf5 rna, Hira rna, Ranbp2 rna, Kpnb1 rna, Mink1 rna, BC025446 rna, 1700019G17Rik rna, Ddx17 rna, Taar9 rna, Pgf rna, Mapk8ip2 rna, Rps2 rna, Slc25a4 rna, Chid1 rna, Slc25a1 rna, Pycrl rna, Tmprss3 rna, Gm6460 rna, Draxin rna, Tnxb rna, Fus rna, Rangap1 rna, Stk17b rna, Gtpbp6 rna, Fgfr4 rna, Miox rna, 2310061C15Rik rna, Tnrc6c rna, Nlrc5 rna, Epn1 rna, Dlst rna, Neu1 rna, Asb13 rna, Rere rna, Luc7l2 rna, Srsf1 rna, Ccnc rna, Ebf4 rna, Chd4 rna, Mknk2 rna, Hadh rna, Scarf2 rna, 2310036O22Rik rna, Acsf2 rna, Cxcr4 rna, Ddi2 rna, Mtch2 rna, Zfp692 rna, Ifngr2 rna, March6 rna, Rundc3a rna, Snhg3 rna, Kpna2 rna, Sox15 rna, BC005537 rna, Hdac10 rna, Pcsk7 rna, Npm3 rna, Pfkl rna, Gabarap rna, Serpina10 rna, Ddx51 rna, Sdk2 rna, Csnk1g2 rna, Pi4ka rna, Rnf115 rna, Sumo3 rna, Gnpat rna, Masp2 rna, Tbrg4 rna, Vamp2 rna, Sdf2l1 rna, Alg9 rna, Cth rna, Parvg rna, Tssk5 rna, Sh3rf1 rna, Zranb2 rna, Sec24c rna, Recql5 rna, Psmd6 rna, Parl rna, Rsl24d1 rna, Rnf5 rna, Mdn1 rna, Rab4b rna, Rexo1 rna, Thumpd3 rna, Atp13a2 rna, Pou2af1 rna, Timm23 rna, Chd3 rna, Tmbim6 rna, Ifrd2 rna, Srsf5 rna, Gnas rna, Smg5 rna, Hnrnpab rna, Mal rna, Pex19 rna, Srpr rna, Rnf4 rna, Olfr1163 rna, Traf2 rna, Bap1 rna, Aspa rna, Shisa5 rna, Acaca rna, Ddx50 rna, Olfr684 rna, Rbx1 rna, Coq6 rna, Dtnb rna, Eif4g1 rna, Morc2a rna, Opn5 rna, Anapc2 rna, Lrrc33 rna, Rabggtb rna, Pdia6 rna, Tcf3 rna, Glt8d1 rna, Wdr61 rna, Inhbb rna, Adnp2 rna, Ilf3 rna, Ubp1 rna, Ranbp3 rna, R3hdm1 rna, Mcm7 rna, Xrn2 rna, Hiat1 rna, Mcm4 rna, Pa2g4 rna, P2rx4 rna, Dand5 rna, Slc29a1 rna, Elovl1 rna, Ccna2 rna, Rbm38 rna, Dtymk rna, Appbp2 rna, ORF61 rna, Mef2d rna, Mkrn1 rna, Tkt rna, Ddx49 rna, Dgkz rna, Amy1 rna, Nat10 rna, Ankzf1 rna, Cabin1 rna, Ptp4a2 rna, Lactb2 rna, Pml rna, Imp3 rna, Polr2d rna, Bst2 rna, Emd rna, 2010204K13Rik rna, D4Wsu53e rna, Lrrc71 rna, Rcl1 rna, Arhgap23 rna, Ahcy rna, Bhlhe40 rna, Cyb5r1 rna, Bag3 rna, Ivns1abp rna, Lphn1 rna, Ak2 rna, Spcs3 rna, Tug1 rna, Nedd8 rna, B4galt1 rna, Pitpnm2 rna, 2410001C21Rik rna, Actc1 rna, Rasal1 rna, Rnf123 rna, TDPOZ1 rna, 1300001I01Rik rna, Xrcc6bp1 rna, Rer1 rna, Cyb5b rna, Pcnp rna, Stmn1 rna, Nup62 rna, Gna11 rna, Ncapd2 rna, Dpp7 rna, Vipas39 rna, Arfgap1 rna, Cd72 rna, Mll2 rna, Klhdc2 rna, Mll3 rna, Rmnd1 rna, 2810008D09Rik rna, Wdr77 rna, Slc35c2 rna, Tlk2 rna, Pdcd6 rna, Irf3 rna, Rgl2 rna, Rrnad1 rna, Clk1 rna, BC005624 rna, Zcchc17 rna, Fermt3 rna, Dync1li1 rna, Ing4 rna, Ace rna, Mettl22 rna, Tef rna, Dnaja3 rna, Pafah1b3 rna, Pdcd11 rna, Atp2a1 rna, Sall1 rna, Ctsa rna, Atg4d rna, Rbm6 rna, Slc25a12 rna, Psmb7 rna, Dctn2 rna, Ino80 rna, Chtop rna, Fbxl3 rna, Bmi1 rna, Csnk1d rna, Arl1 rna, Clcn4-2 rna, Tuba3a rna, Oxct1 rna, Trim25 rna, Tbc1d23 rna, Pnp rna, Mbtd1 rna, Trim11 rna, Akt3 rna, Kif1c rna, Prpsap1 rna, Smap2 rna, Larp1 rna, Olfr456 rna, Supt4h1 rna, Spata2 rna, Uhrf1bp1l rna, Sae1 rna). rna immunoprecipitation, B cell, spleen, PMID 23553835